Organism: Serratia proteamaculans (strain 568)

Sub-pathway: 5-amino-1-(5-phospho-D-ribosyl)imidazole-4-carboxamide from 5-amino-1-(5-phospho-D-ribosyl)imidazole-4-carboxylate
Step 1 of 2: Phosphoribosylaminoimidazole-succinocarboxamide synthase, gene purC (Spro_3507), UniProt A8GHL5, EC 6.3.2.6
  5-amino-1-(5-phospho-D-ribosyl)imidazole-4-carboxylate + L-aspartate + ATP = (2S)-2-[5-amino-1-(5-phospho-beta-D-ribosyl)imidazole-4-carboxamido]succinate + ADP + phosphate + 2 H(+) [RHEA:22628]
  Evidence for the pathway: by sequence model

Sub-pathway: 5-formamido-1-(5-phospho-D-ribosyl)imidazole-4-carboxamide from 5-amino-1-(5-phospho-D-ribosyl)imidazole-4-carboxamide (10-formyl THF route)
Step 1 of 1: Bifunctional purine biosynthesis protein PurH, gene purH (Spro_0293), UniProt A8G8G3, EC 2.1.2.3, 3.5.4.10
  (6R)-10-formyltetrahydrofolate + 5-amino-1-(5-phospho-beta-D-ribosyl)imidazole-4-carboxamide = 5-formamido-1-(5-phospho-D-ribosyl)imidazole-4-carboxamide + (6S)-5,6,7,8-tetrahydrofolate [RHEA:22192]
  IMP + H2O = 5-formamido-1-(5-phospho-D-ribosyl)imidazole-4-carboxamide [RHEA:18445]
  Evidence for the pathway: by sequence model

Sub-pathway: IMP from 5-formamido-1-(5-phospho-D-ribosyl)imidazole-4-carboxamide
Step 1 of 1: Bifunctional purine biosynthesis protein PurH, gene purH (Spro_0293), UniProt A8G8G3, EC 2.1.2.3, 3.5.4.10
  (6R)-10-formyltetrahydrofolate + 5-amino-1-(5-phospho-beta-D-ribosyl)imidazole-4-carboxamide = 5-formamido-1-(5-phospho-D-ribosyl)imidazole-4-carboxamide + (6S)-5,6,7,8-tetrahydrofolate [RHEA:22192]
  IMP + H2O = 5-formamido-1-(5-phospho-D-ribosyl)imidazole-4-carboxamide [RHEA:18445]
  Evidence for the pathway: by sequence model

Pathway: IMP biosynthesis via de novo pathway (purine metabolism) in Serratia proteamaculans (strain 568).
